SynGO synapse annotation of Unc13c
Organism: Mus musculus
Type: Gene Ontology causal activity model
Rationale: Increased paired-pulse facilitation in parallel fiber-Purkinje cell synapses in Munc13-3 knockout mice. 25/4/2017 Pim - Although Munc13-1 is a known SV priming protein, I agree with annotation to the more broad term "SV exocytosis" for Munc13-3 since this data does not allow to resolve "docking", "priming", and "fusion". - Because of the known role of Muc13-1 in priming, I do not select the "regulates...SV exocytosis" option for Munc13.3. Experimental description: For the generation of a Munc13-3 targeting vector, we used genomic clones pMunc13-3/13 and pMunc13-3/14 (isolated from a 129SVJ mouse genomic library in λFIX II; Stratagene, La Jolla, CA), which contain multiple exons of the murine Munc13-3 gene.

Annotated activities:
1. activity of Unc13c [electrophysiology assay, knockout: PMID 11150314]
   part of: synaptic vesicle exocytosis (occurs in parallel fiber to Purkinje cell synapse) [PMID 11150314]

Gene products: Unc13c